Organism: Drosophila melanogaster
Source: miRTarBase
Content: experimentally tested microRNA to target interactions; genes are those of the organism named

Repressed targets with strong evidence (14):
- fng (fringe): Luciferase reporter assay, Reporter assay;Other; PMID 15738385
- E(spl)m4-BFM (Enhancer of split m4, Bearded family member): GFP reporter assay; Reporter assay; GFP reporter assay, Reporter assay, Other; PMID 14691535, 16330759
- l(1)MZ4 (lethal (1) MZ4): GFP reporter assay, Reporter assay; GFP reporter assay, Other, Reporter assay; PMID 15833912, 14691535
- BobA (Brother of Bearded A): GFP reporter assay, Reporter assay;Other; Reporter assay; PMID 15833912, 16330759
- e (ebony): Reporter assay; PMID 14691535, 15833912
- E(spl)mgamma-HLH (Enhancer of split mgamma, helix-loop-helix): GFP reporter assay; Reporter assay; GFP reporter assay, Reporter assay, Other; PMID 15833912, 16330759
- E(spl)m3-HLH (Enhancer of split m3, helix-loop-helix): GFP reporter assay, Reporter assay;Other; GFP reporter assay; Reporter assay; GFP reporter assay, Reporter assay, Other, Reporter assay;Other; PMID 14691535, 15833912, 16330759
- E(spl)m5-HLH (Enhancer of split m5, helix-loop-helix): GFP reporter assay, Reporter assay;Other; Reporter assay; Luciferase reporter assay, Reporter assay; GFP reporter assay, Reporter assay, Luciferase reporter assay, Other, Reporter assay;Other; PMID 15833912, 16330759, 15738385
- E(spl)mdelta-HLH (Enhancer of split mdelta, helix-loop-helix): GFP reporter assay, Reporter assay;Other; Reporter assay; GFP reporter assay, Reporter assay, Other, Reporter assay;Other; PMID 15833912, 16330759
- Tom (Twin of m4): GFP reporter assay, Reporter assay;Other; Reporter assay; PMID 15833912, 16330759
- aop (anterior open): GFP reporter assay, Immunohistochemistry, In situ hybridization, Reporter assay (site AUCACCGCACUACAUCCAUCUUCCA, AUAGAAAAACAUUGGCUUCCA); PMID 16377567
- hry (hairy): GFP reporter assay, Reporter assay; PMID 14691535
- ihog (interference hedgehog): Luciferase reporter assay, qRT-PCR (site GUCCAUUCUACGCUAGUCUUCC); Luciferase reporter assay, qRT-PCR; PMID 23667323
- broadened (broadened): GFP reporter assay, Reporter assay;Other; Reporter assay; PMID 15833912, 16330759

microRNA: dme-miR-7-5p
